CRYZ: pathway-derived functional interactions
Reactome functional interaction network. Organism: Homo sapiens.

- CRYZ is acted on by [catalysis] TP53, TP63, TP73.
- CRYZ is acted on by [expression control] ESR1, ESR2.